Organism: Kineococcus radiotolerans (strain ATCC BAA-149 / DSM 14245 / SRS30216)

Sub-pathway: (S)-tetrahydrodipicolinate from L-aspartate
Step 3 of 4: 4-hydroxy-tetrahydrodipicolinate synthase, gene dapA (Krad_1479), UniProt A6W828, EC 4.3.3.7
  L-aspartate 4-semialdehyde + pyruvate = (2S,4S)-4-hydroxy-2,3,4,5-tetrahydrodipicolinate + H2O + H(+) [RHEA:34171]
  Location: Cytoplasm
  Evidence for the pathway: by sequence model

Pathway: L-lysine biosynthesis via DAP pathway (amino-acid biosynthesis) in Kineococcus radiotolerans (strain ATCC BAA-149 / DSM 14245 / SRS30216).
